NrdR regulon
Mannheimia succiniciproducens MBEL55E, RegPrecise 3

Biological process: Deoxyribonucleotide biosynthesis
Effector: Deoxyribonucleotides
Regulator family: NrdR
Regulator locus tag: MS1375
Regulog: NrdR - Pasteurellales
Regulator type: Transcription factor
Regulation mode: repressor
Size: 3 genes in 2 operons
Method: comparative genomics reconstruction; positions are relative to the first gene's start codon

Regulated operons:
Operon nrdA
  Sites: ACCCACTATCTTGTAG at -41 (score 4.5); CTTCTATATATTGTGT at -10 (score 4.9)
  nrdA (MS0992): Ribonucleotide reductase of class Ia (aerobic), alpha subunit (EC 1.17.4.1)
Operon nrdD-nrdG
  Sites: TTTCTATATATAGTGT at -54 (score 4.8); ACACTACATATAGATT at -22 (score 4.6)
  nrdD (MS0633): Ribonucleotide reductase of class III (anaerobic), large subunit (EC 1.17.4.2)
  nrdG (MS0632): Ribonucleotide reductase of class III (anaerobic), activating protein (EC 1.97.1.4)
